MNXR121637: methylamine dehydrogenase (amicyanin)

Reaction: formaldehyde (MNXM1364673) + 2 H(+) (MNXM1) + 2 a reduced amicyanin (MNXM21526) + NH4(+) (MNXM729302) = 2 an oxidized amicyanin (MNXM168754) + methylamine (MNXM255) + H2O (WATER)
Mass and charge balanced.
Compounds:
- formaldehyde (MNXM1364673; chebi:16842), CH2O, charge 0, SMILES [H]C([H])=O
- H(+) (MNXM1; mnx:PROTON), H, charge 1, SMILES [H+]
- a reduced amicyanin (MNXM21526; metacycM:Reduced-Amicyanins), H2CuN2S*3, charge 1, SMILES [*]N[Cu+](N[*])S[*]
- NH4(+) (MNXM729302; chebi:28938), H4N, charge 1, SMILES [H][N+]([H])([H])[H]
- an oxidized amicyanin (MNXM168754; metacycM:Oxidized-Amicyanins), H2CuN2S*3, charge 2, SMILES [*]N[Cu+2](N[*])S[*]
- methylamine (MNXM255; chebi:59338), CH6N, charge 1, SMILES [H]C([H])([H])[N+]([H])([H])[H]
- H2O (WATER; mnx:WATER), H2O, charge 0, SMILES [H]O[H]
EC numbers: 1.4.9.1 (methylamine dehydrogenase (amicyanin))

The same reaction in each source database:
- MetaCyc RXN-2841: methylamine + H2O + 2 an oxidized amicyanin => formaldehyde + ammonium + 2 a reduced amicyanin + 2 H+
- ModelSEED rxn45002: H2O + Methanamine + 2 Oxidized-Amicyanins = NH3 + Formaldehyde + 2 H+ + 2 Reduced-Amicyanins
